purine deoxyribonucleosides degradation I (MetaCyc pathway; reactions matched in BKMS-react)

1. 2'-deoxyadenosine + H2O = 2'-deoxyinosine + NH3
   enzyme: adenosine-phosphate deaminase (EC 3.5.4.17); ATP deaminase (EC 3.5.4.18); adenosine deaminase (EC 3.5.4.4) [Homo sapiens ADA2, ADA, LACC1; Mus musculus Ada, Lacc1; Escherichia coli K-12 add, pgeF]
   note: natural substrates
   ids: KEGG R02556; MetaCyc ADDALT-RXN; SABIO-RK 281; BRENDA BS141041
2. hypoxanthine + alpha-D-deoxyribose 1-phosphate = deoxyinosine + phosphate
   enzyme: purine-nucleoside phosphorylase (EC 2.4.2.1) [Homo sapiens LACC1, PNP; Mus musculus Lacc1, Pnp; Saccharomyces cerevisiae S288C PNP1; Escherichia coli K-12 deoD, pgeF, ppnP, xapA; Bacillus subtilis subsp. subtilis str. 168 deoD, pgeF, punA]; thymidine phosphorylase (EC 2.4.2.4) [Homo sapiens TYMP; Mus musculus Tymp; Escherichia coli K-12 deoA]
   note: natural substrates
   ids: KEGG R02748; MetaCyc DEOXYINOPHOSPHOR-RXN; SABIO-RK 348; BRENDA BS323151
3. deoxyguanosine + phosphate = guanine + alpha-D-deoxyribose 1-phosphate
   enzyme: purine-nucleoside phosphorylase (EC 2.4.2.1) [Homo sapiens LACC1, PNP; Mus musculus Lacc1, Pnp; Saccharomyces cerevisiae S288C PNP1; Escherichia coli K-12 deoD, pgeF, ppnP, xapA; Bacillus subtilis subsp. subtilis str. 168 deoD, pgeF, punA]; guanosine phosphorylase (EC 2.4.2.15); thymidine phosphorylase (EC 2.4.2.4) [Homo sapiens TYMP; Mus musculus Tymp; Escherichia coli K-12 deoA]
   note: natural substrates
   ids: KEGG R01969; MetaCyc DEOXYGUANPHOSPHOR-RXN; SABIO-RK 360; BRENDA BS323156,BS323208
4. adenine + deoxyribose 1-phosphate = deoxyadenosine + phosphate
   enzyme: purine-nucleoside phosphorylase (EC 2.4.2.1) [Homo sapiens LACC1, PNP; Mus musculus Lacc1, Pnp; Saccharomyces cerevisiae S288C PNP1; Escherichia coli K-12 deoD, pgeF, ppnP, xapA; Bacillus subtilis subsp. subtilis str. 168 deoD, pgeF, punA]; S-methyl-5'-thioadenosine phosphorylase (EC 2.4.2.28) [Homo sapiens LACC1, MTAP; Mus musculus Lacc1, Mtap; Saccharomyces cerevisiae S288C MEU1; Escherichia coli K-12 pgeF]
   note: natural substrates
   ids: KEGG R02557; MetaCyc DEOXYADENPHOSPHOR-RXN; SABIO-RK 342; BRENDA BS323171,BS395330
Gene names in square brackets are Swiss-Prot proteins with that EC number.